Organism: Salmonella enteritidis PT4 (strain P125109)

Sub-pathway: S-methyl-5-thio-alpha-D-ribose 1-phosphate from S-methyl-5'-thioadenosine (hydrolase route)
Step 1 of 2: 5'-methylthioadenosine/S-adenosylhomocysteine nucleosidase, gene mtnN (SEN0212), UniProt B5R3H1, EC 3.2.2.9
  S-adenosyl-L-homocysteine + H2O = S-(5-deoxy-D-ribos-5-yl)-L-homocysteine + adenine [RHEA:17805]
  S-methyl-5'-thioadenosine + H2O = 5-(methylsulfanyl)-D-ribose + adenine [RHEA:13617]
  5'-deoxyadenosine + H2O => 5-deoxy-D-ribose + adenine [RHEA:29859]
  Function: Catalyzes the irreversible cleavage of the glycosidic bond in both 5'-methylthioadenosine (MTA) and S-adenosylhomocysteine (SAH/AdoHcy) to adenine and the corresponding thioribose, 5'-methylthioribose and S-ribosylhomocysteine, respectively. Also cleaves 5'-deoxyadenosine, a toxic by-product of radical S-adenosylmethionine (SAM) enzymes, into 5-deoxyribose and adenine. Thus, is required for in vivo function of the radical SAM enzymes biotin synthase and lipoic acid synthase, that are inhibited by 5'-deoxyadenosine accumulation.
  Evidence for the pathway: by sequence model

Pathway: L-methionine biosynthesis via salvage pathway (amino-acid biosynthesis) in Salmonella enteritidis PT4 (strain P125109).
